Schematic model for IBDV internalization and establishment of the endosome-associated replication niche
Infectious Bursal Disease Virus Hijacks Endosomal Membranes as the Scaffolding Structure for Viral Replication. María Cecilia Gimenez, et al. J Virol. 2018 Jun 1;92(11):e01964-17. PMC5952147, FIG 7

Schematic model for IBDV internalization and establishment of the endosome-associated replication niche. Employing the cellular receptor complex composed by Hsp90 and α4β1 integrin (, ), IBDV particles hijack the macropinocytic pathway from the host cells to be internalized () and then traffic to early endocytic structures in a Rab5-dependent manner. There the particles profit from the endosomal acidification and the subsequent low Ca2+ concentration to promote the uncoating of viral capsid and the exposure of one of the capsid-associated peptides, PEP46, which is able to deform biological membranes, leading to the formation of pores on the endosomal membrane (). Our proposed model shows that after internalization, while disassembled viral capsids of IBDV internalized particles reach late endocytic compartments for degradation, IBDV RNPs would be extruded from the pierced endosomes and associate with membrane phosphoinositides on the cytosolic face of naive early endosomes, through the VP3 PATCH 2 region, assembling patches all along the endosome membrane. Afterwards, the RNPs, associated with the endosomal compartments, traffic along the microtubules to reach the perinuclear region, establishing physical contact with the Golgi complex, where the viral replication occurs ().
